L-histidine biosynthesis in Sphingopyxis alaskensis (strain DSM 13593 / LMG 18877 / RB2256) (Sphingomonas alaskensis)

Class: Amino-acid biosynthesis

Sub-pathway: L-histidine from 5-phospho-alpha-D-ribose 1-diphosphate
Step 1 of 9: ATP phosphoribosyltransferase, gene hisG (Sala_2027), UniProt Q1GRI4, EC 2.4.2.17
  1-(5-phospho-beta-D-ribosyl)-ATP + diphosphate = 5-phospho-alpha-D-ribose 1-diphosphate + ATP [RHEA:18473]
  Location: Cytoplasm
  Function: Catalyzes the condensation of ATP and 5-phosphoribose 1-diphosphate to form N'-(5'-phosphoribosyl)-ATP (PR-ATP). Has a crucial role in the pathway because the rate of histidine biosynthesis seems to be controlled primarily by regulation of HisG enzymatic activity.
  Evidence for the pathway: by sequence model
Step 2 of 9: Phosphoribosyl-ATP pyrophosphatase, gene hisE (Sala_2380), UniProt Q1GQI3, EC 3.6.1.31
  1-(5-phospho-beta-D-ribosyl)-ATP + H2O = 1-(5-phospho-beta-D-ribosyl)-5'-AMP + diphosphate + H(+) [RHEA:22828]
  Location: Cytoplasm
  Evidence for the pathway: by sequence model
Step 3 of 9: Phosphoribosyl-AMP cyclohydrolase, gene hisI (Sala_1540), UniProt Q1GSW9, EC 3.5.4.19
  1-(5-phospho-beta-D-ribosyl)-5'-AMP + H2O = 1-(5-phospho-beta-D-ribosyl)-5-[(5-phospho-beta-D-ribosylamino)methylideneamino]imidazole-4-carboxamide [RHEA:20049]
  Cofactors: Mg(2+), Zn(2+)
  Location: Cytoplasm
  Evidence for the pathway: by sequence model
Step 4 of 9: 1-(5-phosphoribosyl)-5-[(5-phosphoribosylamino)methylideneamino] imidazole-4-carboxamide isomerase, gene hisA (Sala_3147), UniProt Q1GNC2, EC 5.3.1.16
  1-(5-phospho-beta-D-ribosyl)-5-[(5-phospho-beta-D-ribosylamino)methylideneamino]imidazole-4-carboxamide = 5-[(5-phospho-1-deoxy-D-ribulos-1-ylimino)methylamino]-1-(5-phospho-beta-D-ribosyl)imidazole-4-carboxamide [RHEA:15469]
  Location: Cytoplasm
  Evidence for the pathway: by sequence model
Step 5 of 9: Imidazole glycerol phosphate synthase subunit HisF, gene hisF (Sala_3146), UniProt Q1GNC3, EC 4.3.2.10
  5-[(5-phospho-1-deoxy-D-ribulos-1-ylimino)methylamino]-1-(5-phospho-beta-D-ribosyl)imidazole-4-carboxamide + L-glutamine = D-erythro-1-(imidazol-4-yl)glycerol 3-phosphate + 5-amino-1-(5-phospho-beta-D-ribosyl)imidazole-4-carboxamide + L-glutamate + H(+) [RHEA:24793]
  Location: Cytoplasm
  Evidence for the pathway: by sequence model
Step 6 of 9: Imidazoleglycerol-phosphate dehydratase, gene hisB (Sala_3149), UniProt Q1GNC0, EC 4.2.1.19
  D-erythro-1-(imidazol-4-yl)glycerol 3-phosphate = 3-(imidazol-4-yl)-2-oxopropyl phosphate + H2O [RHEA:11040]
  Location: Cytoplasm
  Evidence for the pathway: by sequence model
Step 7 of 9: Histidinol-phosphate aminotransferase, gene hisC (Sala_2887), UniProt Q1GP30, EC 2.6.1.9
  L-histidinol phosphate + 2-oxoglutarate = 3-(imidazol-4-yl)-2-oxopropyl phosphate + L-glutamate [RHEA:23744]
  Cofactors: pyridoxal 5'-phosphate
  Evidence for the pathway: by sequence model
